Fluvoxamine
Mus musculus, Comparative Toxicogenomics Database, MeSH D016666

Interactions in context:
- ABCB1A protein affects the susceptibility to Fluvoxamine (PMID 15502009)
- ABCB1B protein affects the susceptibility to Fluvoxamine (PMID 15502009)

Effects on cell and tissue processes:
- Fluvoxamine results in decreased negative regulation of locomotion involved in locomotory behavior (PMID 19958758)
- N-(2-(4-(2-methoxyphenyl)-1-piperazinyl)ethyl)-N-(2-pyridinyl)cyclohexanecarboxamide inhibits the reaction [Fluvoxamine results in decreased negative regulation of locomotion involved in locomotory behavior] (PMID 19958758)
